rno-miR-125a-5p
Homo sapiens, miRTarBase

Content: experimentally tested microRNA to target interactions; genes are those of the organism named

Repressed targets with strong evidence (1):
- FOXP3 (forkhead box P3): Luciferase reporter assay (site gcacccacagccagccucagggc); PMID 26875774
